Automatic matches of the figure's words to Homo sapiens gene names (unchecked): CXCR2, CXCL5, TLR2, TLR4, CXCR4, CXCL12, CYLD, STAT3, JAK2, CCL2, CCR2, MMP2, ACTA2

Caption: Interactions between immune cells and cancer‐associated fibroblasts (CAFs). CAFs can influence a variety of immune cells through the secretion of multiple factors. They can secrete mediators such as interleukin (IL)‐6, IL‐8 and transforming growth factor beta (TGF‐β) to promote or inhibit immune cell activity. In addition, they can secrete C‐X‐C motif chemokine ligand 12 (CXCL12), which acts on the CXCR4 receptor on tumour cells to upregulate cylindromatosis (CYLD) and promote the deubiquitination of P62. Deubiquitinated P62 inhibits autophagy of PD‐L1, leading to activation of the PD‐1/PD‐L1 pathway. Concurrently, CAFs can overexpress Gal1 and directly inhibit T cell activity. Serum amyloid A (SAA) secreted by CAFs can act on TLR2/TLR4 receptors and drive the polarisation of macrophages towards M2 phenotypes. CXCL12 can also act on the receptors of M2 macrophages, prompting them to secrete CXCL5, which binds to the receptors on tumour cells to enhance the AKT signalling pathway and lead to epithelial–mesenchymal transition (EMT). CAFs can also inhibit the function of NK cells through direct cell‐to‐cell contact. For myeloid‐derived suppressor cells (MDSCs), CAFs can secrete C–C motif chemokine ligand 2 (CCL2) to enhance the immunosuppressive function of MDSCs, upregulate MMP2 and ACTA2 in MDSCs, and cooperate with M2 macrophages to promote the remodelling of extracellular matrix (ECM)
Paper: The role of cancer‐associated fibroblasts in the tumour microenvironment of urinary system. Ri Hong, et al. Clin Transl Med. 2025 Apr;15(4). PMC11975626, F2
Pathway figure: Interactions between immune cells and cancer‐associated fibroblasts (CAFs)
